HBA1-HBB complex
Homo sapiens, CORUM

The HBA1-HBB hemoglobin complex transports the oxygen from the lungs to tissues and carbon dioxide from tissues to the lungs. This adult hemoglobin HbA complex,is made of two alpha subunits and two beta subunits.

Synonyms: adult hemoglobin HbA complex
Functions: hemoglobin complex; carbon dioxide transport; oxygen transport
Purification: x-ray crystallography
Reference: PMID 6644819

Subunits (2):
- HBA1 (hemoglobin subunit alpha 1): Hemoglobin subunit alpha; 2 copies
- HBB (hemoglobin subunit beta): Hemoglobin subunit beta; 2 copies
